Oxidative phosphorylation in Balaenoptera borealis (Sei whale) (Pollack whale)

Class: Energy metabolism

Member: Cytochrome c oxidase subunit 1, gene MT-CO1, UniProt Q599A1, EC 7.1.1.9
  4 Fe(II)-[cytochrome c] + O2 + 8 H(+)(in) => 4 Fe(III)-[cytochrome c] + 2 H2O + 4 H(+)(out) [RHEA:11436]
  Cofactors: heme, Cu cation
  Location: Mitochondrion inner membrane; Multi-pass membrane protein
  Evidence for the pathway: by similarity
